Organism: Pseudomonas aeruginosa PAO1
Source: PAMDB

## Reactions of these enzymes among the pathway's metabolites
1. L-threonine => 2-oxobutanoate + ammonium; enzyme: threonine dehydratase, biosynthetic threonine deaminase (ilvA1)

## Proteins
Ketol-acid reductoisomerase (ilvC, PA4694); 2-ketoarginine decarboxylase, AruI 2-ketoarginine decarboxylase, AruI (aruI, PA4977); Dihydroxy-acid dehydratase (ilvD, PA0353); Acetolactate synthase isozyme 3 large subunit (ilvI, PA4696); Acetolactate synthase isozyme 3 small subunit (ilvH, PA4695); threonine dehydratase, biosynthetic threonine deaminase (ilvA1, PA0331); Threonine dehydratase biosynthetic (ilvA, PA1326); probable acetolactate synthase large subunit (PA4180)

## Metabolites
Hydrogen ion; Water; NADPH; NADP+; Ammonium; Carbon dioxide; pyruvate; 2-oxobutanoate; 2-iminobutanoate; L-Threonine; L-Isoleucine; alpha-Ketoglutarate; L-glutamate; (2Z)-2-aminobut-2-enoate; 2-Keto-3-methyl-valerate; (S)-2-aceto-2-hydroxybutanoate; (R)-2,3-dihydroxy-3-methylpentanoate

Pathway: L-isoleucine biosynthesis I (from threonine) (ILEUSYN-PWY)